Compound: Torcitabine
KEGG compound C21554
Also called: L-dC; 2'-Deoxy-beta-L-cytidine; beta-L-2'-Deoxycytidine

Properties:
  Formula: C9H13N3O4
  Exact mass: 227.0906
  Mol weight: 227.22

Classification:
  Prodrugs [br08324.html]

Comment:
  Same as: D06196

Cross-references:
  CAS: 40093-94-5
  PubChem: 336445192
  PDB-CCD: LDC[PDBj]
